MNXR180461: Cysteine Synthase

Reaction: hydrogen sulfide + O-acetyl-L-serine = acetate + cysteine
Mass and charge balanced.
Compounds:
- hydrogen sulfide (MNXM1366460; chebi:29919), HS, charge -1, SMILES [H][S-]
- O-acetyl-L-serine (MNXM418; chebi:58340), C5H9NO4, charge 0, SMILES CC(=O)OC[C@H]([NH3+])C(=O)[O-]
- acetate (MNXM26; chebi:30089), C2H3O2, charge -1, SMILES CC(=O)[O-]
- cysteine (MNXM738067; chebi:15356), C3H7NO2S, charge 0, SMILES NC(CS)C(=O)O
EC numbers: 2.5.1.47 (cysteine synthase)

The same reaction in each source database:
- ModelSEED rxn33959 (Cysteine Synthase; JM_Cre_296): H2S + O-Acetyl-L-serine = Acetate + Cysteine
